MNXR104584: HMR 0839

Reaction: CMP + GT1a (homo sapiens) = CMP-N-acetyl-beta-neuraminate + GD1a (homo sapiens)
Not balanced or not checked.
Compounds:
- CMP (MNXM1103302; chebi:60377), C9H12N3O8P, charge -2, SMILES NC1=NC(=O)N([C@@H]2O[C@H](COP(=O)([O-])[O-])[C@@H](O)[C@H]2O)C=C1
- GT1a (homo sapiens) (MNXM8693; biggM:gt1a_hs), C78H127N5O47*, charge -3, SMILES [*]C(=O)N[C@@H](CO[C@@H]1O[C@H](CO)[C@@H](O[C@@H]2O[C@H](CO)[C@H](O[C@@H]3O[C@H](CO)[C@H](O)[C@H](O[C@@H]4O[C@H](CO)[C@H](O)[C@H](O[C@]5(C(=O)[O-])C[C@H](O)[C@@H](NC(C)=O)C([C@H](O)[C@@H](CO)O[C@]6(C(=O)[O-])C[C@H](O)[C@@H](NC(C)=O)C([C@H](O)[C@H](O)CO)O6)O5)[C@H]4O)[C@H]3NC(C)=O)[C@H](O[C@]3(C(=O)[O-])C[C@H](O)[C@@H](NC(C)=O)C([C@H](O)[C@H](O)CO)O3)[C@H]2O)[C@H](O)[C@H]1O)[C@H](O)/C=C/CCCCCCCCCCCCC
- CMP-N-acetyl-beta-neuraminate (MNXM1103953; chebi:57812), C20H29N4O16P, charge -2, SMILES CC(=O)N[C@H]1[C@H]([C@H](O)[C@H](O)CO)O[C@](OP(=O)([O-])OC[C@H]2O[C@@H](N3C=CC(N)=NC3=O)[C@H](O)[C@@H]2O)(C(=O)[O-])C[C@@H]1O
- GD1a (homo sapiens) (MNXM8637; biggM:gd1a_hs), C67H111N4O39*, charge -2, SMILES [*]C(=O)N[C@@H](CO[C@@H]1O[C@H](CO)[C@@H](O[C@@H]2O[C@H](CO)[C@H](O[C@@H]3O[C@H](CO)[C@H](O)[C@H](O[C@@H]4O[C@H](CO)[C@H](O)[C@H](O[C@]5(C(=O)[O-])C[C@H](O)[C@@H](NC(C)=O)[C@H]([C@H](O)[C@H](O)CO)O5)[C@H]4O)[C@H]3NC(C)=O)[C@H](O[C@]3(C(=O)[O-])C[C@H](O)[C@@H](NC(C)=O)[C@H]([C@H](O)[C@H](O)CO)O3)[C@H]2O)[C@H](O)[C@H]1O)[C@H](O)/C=C/CCCCCCCCCCCCC

The same reaction in each source database:
- BiGG HMR_0839 (HMR 0839): CMP C9H12N3O8P + H+ + GT1a (homo sapiens) = CMP-N-acetylneuraminate + GD1a (homo sapiens)
- BiGG ST8SIA53g (Beta-galactoside alpha-2,3-sialyltransferase): H+ + CMP C9H12N3O8P + GT1a (homo sapiens) = CMP-N-acetylneuraminate + GD1a (homo sapiens)
